Organism: Homo sapiens
Category: Metabolic

## Summary
Metabolites of Isometheptene are predicted with biotransformer.

## Proteins
Cytochrome P450 3A4 (CYP3A4, P08684)

## Compounds and other labels in the diagram
Isometheptene; Liver

## References
PMID 35536252, PMID 11181494, PMID 3460094, PMID 3267210

Pathway: Isometheptene Predicted Metabolism Pathway (SMP0174807, PW176485)